Candidate Homo sapiens genes, from OCR of the figure and alias matching: KYNU, KMO, ACMSD, QPRT
Candidate Mus musculus genes, from OCR of the figure and alias matching: Kynu, Kmo, Acmsd, Qprt

Caption: The tryptophan (Trp)→ kynurenine (Kyn) metabolic pathway. The majority of dietary tryptophan (95%) is metabolized via the TrpKyn pathway (red arrows). A minor pathway that converts tryptamine into kynuramine is also included. Metabolites capable of crossing the blood brain barrier (BBB) are underlined. IDO and TDO are highlighted in black boxes. KMO, kynurenine 3-monooxygenase; KYNU, kynureninase; KAT, kynurenine aminotransferase (I, II, III); 3-HAO, 3-hydroxyanthranilate 3,4-dioxygenase; ACMSD: 2-amino-3-carboxymuconate semialdehyde carboxylase; QPRT, quinolinic-acid phosphoribosyl transferase.
Paper: Immunosuppressive IDO in Cancer: Mechanisms of Action, Animal Models, and Targeting Strategies. Lijie Zhai, et al. Front Immunol. 2020;11:1185. PMC7308527, F1
Pathway figure: Tryptophan (Trp)→ kynurenine (Kyn) metabolic pathway
